Curated chemical-gene interactions, Comparative Toxicogenomics Database (part 1 of 4)
Organism: Rattus norvegicus

The compound results in increased expression of mRNA:
- A630001G21Rikl, Abcb1b, Abcc2, Abitram, Acap1, Ace, Acot2, Acr, Acta2, Acvrl1, Adam19, Adcy6, Add2, Adipoq, Adora2a, Aen, Aff1, Afmid, Ahnak2, Aicda, Aldh18a1, Aldh4a1, Alkal1, Amigo3, Ankrd28, Ano3, Apbb3, Apold1, Areg, Arg1, Arhgef10, Arhgef16, Arhgef6, Arid3a, Arl4c, Asns, Ass1, Aste1, Atp2b4, Atp6v1a, Axin2, Bach1, Bcl2, Bcl6b, Bdkrb2, Bdnf, Bhlhe40, Birc7, Bloc1s3, Bmyc, Bpifb6, Bsn, C10h16orf90, C1qtnf4, C2cd4b, Cald1, Caly, Camp, Camta2, Capn5, Ca15, Casp12, Casp2, Casp4, Catip, Catsperd, Ccdc15, Ccdc175, Cfap184, Ccl17, Ccl19, Ccl5, Ccl7, Ccn2, Ccng1, Cd44, Cd74, Cdc42ep3, Cdkn2b, Cdnf, Cdyl2, Cep112, Cers1, Cers6, Cflar, Cftr, Cgref1, Ch25h, Chml, Chst10, Chst6, Ciita, Cish, Cldn4, Cmpk2, Cnksr1, Col15a1, Col17a1, Col5a2, Col6a1, Col7a1, Col8a1, Copg2, Cox6a2, Cplx2, Cracdl, Crebl2, Crk, Cryba4, Csf2, Csf3, Cspg4, Cstf2, Ctnnd1, Cts7l2, Ctsw, Cx3cl1, Cxcl1, Cxcl2, Cxcl3, Cyp11a1, Cyria, Dcp1b, Ddx60, Defb29, Depp1, Dmkn, Dnajc12, Dnajc16, Doc2a, Cbarp, Dpep2, Dph1, Dpysl3, Dtx1, Dusp13b, Dusp2, Dusp4, Dusp5, Dusp6, Dynlt4, Eaf2, Ebi3, Egfr, Egln3, Egr1, Egr2, Egr3, Eif1ad, Elmod3 (PMID 28801915)
- Epdr1, Epha2, Errfi1, Etv3, Etv4, Etv5, Eva1c, F2rl1, Fam171b, Mims1, Mims2, Fam219a, Fam227a, Fam229b, Ripor3, Fas, Fbln2, Fbn1, Fbp2, Fbxl2, Fbxl4, Fcgr3a, Fez1, Fez2, Fhip2b, Flrt2, Fmo2, Fmo5, Fosl1, Frem3, Frmd4a, Fstl3, Fut1, G0s2, Garin1b, Gbp5, Gja8, Gjb5, Glis2, Glt8d2, Gnb4, Gpnmb, Gsdmdl1, Gskip, Hapln3, Hdgfl3, Heatr3, Hey1, Hmcn2, Hoxd4, Hrk, Hsd11b1, Hspa4l, Htra1, Ifi27l2a, Ift70a1, Igfbp5, Igh-6l1, Il1r1, Il1r2, Il1rl1, Il1rn, Il23a, Il36rn, Insr, Drc9, Iqgap1, Ism1, Itga10, Itga8, Itgb6, Kcng1, Kcnh6, Kcnq1, Kcnq2, Kiaa1671, Kif3b, Kif5c, Kiss1r, Klf2, Klf5, Klhdc8a, Krt7, Krt76, Krt81, Krt83, Krtap1-3, Lacc1, Lcat, Ldlrad4, Lgals3, Lgi4, Lhfpl2, Lif, Lrrc15, Lrrc8b, Lrrk1, Ly6g5b, Lyrm7, Lyrm9, Macrod2, Madcam1, Maff, Mageb7, Map7, Mapk11, Mdm2, Medag, Mepe, Mfsd6, Mga, Mgat5b, Mgmt, Mgp, Mgst3, Mia, Mmp24, Mob3b, Mpc1l, Mpp3, Ms4a6a, Msh5, Mt3, Mta1, Mtap, Mthfd2, Mthfd2l, Mtmr10, Myh13, Mylk2, Mylk3, Nanos1, Nat8l, Nav2, Ncf4, Nhlrc1, Nipal3, Nol6, Nostrin, Nphp1, Nptx2, Nptxr, Nqo1, Nr1d2, Nr6a1, Nrarp, Nrep, Nrg1, Nrp2, Nt5c1b (PMID 28801915)
- Ntm, Nuak1, Nup210, Nxnl1, Nxph4, Oasl, Olig1, Or5b104, Or8b54c, Pcdhb22, Pcdhga1, Pcdhga8, Pde7a, Pdpr, Pgf, Phf10, Phlda1, Phlda3, Pinlyp, Pla2g2a, Pla2r1, Plac8, Plek2, Plekhh1, Pllp, Pln, Pmaip1, Pmepa1, Prima1, Primpol, Prkab2, Prkag2, Prnd, Proc, Prom2, Pros1, Prrx1, Prss22, Prss23, Prss34, Pthlh, Ptpn5, Ptprz1, Pycr1, Pyy, Qprt, R3hcc1l, Rab20, Rab3a, Rbpjl, RGD1309362, RGD1560203, Rgs4, Rin2, Rpph1, Rnf144b, Rnf157, Robo1, Robo2, Rpgr, Rph3al, Rpp38, Rragb, Rsad2, Runx2, S100a16, Sall2, Samd9, Samd9l, Sanbr, Scn5a, Selp, Serpinb6b, Serpine1, Serpine2, Sesn2, Sfxn3, Sgms2, Sh3bgrl2, Shisa2, Shisa8, Siah2, Siglecg, Sinhcaf, Sipa1l2, Slc16a11, Slc16a6, Slc18b1, Slc25a37, Slc26a4, Slc29a1, Slc49a3, Slc7a1, Slc7a11, Slc7a3, Slco3a1, Slco4a1, Snx20, Socs1, Sorcs2, Sox8, Spata1, Spats1, Spib, Spon1, Spry4, Srpx2, St6gal1, Stx16, Syngap1, Synpo2l, Sytl4, Tab3, Tacr2, Taf4b, Taf7l, Tamalin, Tbxas1, Tenm3, Tff2, Tgfb1, Tgfb2, Tmeff1, Tmem220, Tmem25, Tmem59l, Tnfaip2, Tnfrsf13b, Tnfrsf9, Tnfsf15, Tnnt1, Tns4, Tpcn1, Tprg1, Trib3, Trim14, Tshz1, Tsku, Ttc13, Ttc8, Ttc9b, Uap1, Uap1l1, Ubap1, Ubd, Ugt2b37, Upp1, Usp18, Usp43, Utf1 (PMID 28801915)
- Vcam1, Vegfa, Vim, Vof16, Vom2r46, Vom2r55, Vwa7, Wfdc1, Wfdc11, Wfdc12, Wfdc18, Wfdc21, Wif1, Wnk4, Wnt11, Wnt7b, Wwox, Chchd2l2, Zbtb10, Zbtb26, Zbtb38, Zbtb7c, Zfp146, Zfp202, Zfp503, Zfp703, Zfp717, Zfp827, Zfr, Zg16, Zhx2, Zfp51l1, Zscan4f (PMID 28801915)
- Abcb1a, Ca8, Ccna1, Cldn23, Csrp3, Dscaml1, Fa2h, Foxn4, Kera, Lrat, Mcoln3, Mmp13, Mmp3, Myt1l, Pde6b, Pde6h, Pnlip, Prl7a3, Serpinb2, Tmem255b, Vnn3 (PMID 26745496)
- Acp5, Akr1b1, Aldoa, Blvra, Eno2, Hilpda, Hmox1, Ptgr1, Txnrd1, Zfand2a (PMID 22281203)
- Atf4, Ddit3, Hsp90b1, Hspa5 (PMID 23934647)
- Hdac2, Hdac3, Hdac4 (PMID 29155171)
- Bax, Tp53 (PMID 17623882)
- Dbp, Nr1d1 (PMID 28511934)
- Gnrh1, Igf1 (PMID 21402727)
- Il1a, Il6 (PMID 25219578)
- Nedd4l, Ubb (PMID 20737472)
- Nos2, Tnf (PMID 18836210)
- Ache (PMID 22033861)
- Casp3 (PMID 16787641)
- Cdkn1a (PMID 22542671)
- Fn1 (PMID 19524604)
- Mmp9 (PMID 23811825)
- Ptgs2 (PMID 17084486)
- Slc11a2 (PMID 25575534)
- Slc6a1 (PMID 18771689)
- Snca (PMID 23353026)
- Tfrc (PMID 15893546)
- Th (PMID 12106697)

The compound results in decreased expression of mRNA:
- Acat2, Acss2, Adamts1, Adamts5, Adm, Aldh1a1, Aldoc, Anxa3, Aopep, Apoa2, Aqp3, Arhgap24, Arhgef7, Asb5, Atp6v1e2, Avil, Bcl2l11, Bmf, Btf3-ps1, Btnl5, Btnl7, C4bpa, C5, C5l1, Cables1, Camkv, Ca5b, Card9, Cav2, Cbs, Cd6, Cdhr4, Cdkn1c, Cited1, Cited1l1, Cldn9, Col4a5, Colec10, Colec12, Cryab, Cxcl12, Cyp4f4, Dact1, Dhrs3, Dnai2, Dpep1, Ecrg4, Edn1, Elovl6, Enc1, Epha4, Fa2h, Fads2, Fasn, Fat4, Fdps, Fdpsl1, Fdps-ps4, Fgfr2, Flvcr2, Fscn2, Fut2, Gabrb3, Gadd45a, Gale, Gcgr, Gch1, Gja1, Gkn3, Glis1, Grik3, Gspt2, H1f1, H1f2, H2bc27, H2bc4, H2bc8, H3c1, Hif1a, Hipk3, Hist1h2an, Hist1h2bq, Hist2h2aa2, Hist3h2ba, Hmbox1, Hpx, Hspb8, Id2, Mnda, Insig1, Ints2, Irf2, Kcnh4, Kcnk12, Kng1, Krt79, Lgr4, Lhx1, Lmod2, Lox, Lpal2, Lpar1, Lpcat4, Lpin1, Lrp2, Lypd6b, Map2, Map4k3, Map7d2, Matn3, Mef2c, Mfap2, Mgst1, Mical1, Mmab, Mmp14, Mon2, Mrps10, Msx2, Mtmr6, Mxd4, Myom1, Ndrg2, Niban1, Nim1k, Ntn4, Obsl1, Odf1, Or4p18b, Or5aq1, Osr2, Pabpn1l, Paqr5, Pbld1, Pcolce2, Pcp4l1, Pcsk9, Pdgfc, Peg12, Pias1, Pla2g2d, Pld2, Pls3, Ppp1r17, Prkcq, Prxl2a, Psd3, Ptprd, Rasl11a, Rfk (PMID 28801915)
- Rgs16, Rps23, Samd5, Scara5, Scd, Scd4, Scnn1g, Selenbp1, Sema6a, Serpini1, Sh3rf2, Shbg, Shc3, Shisa3, Slc10a1, Slc22a1, Slc24a3, Slc2a12, Slc31a1, Slc38a4, Slc40a1, Slc51b, Sptbn2, Stat3, Steap1, Sulf1, Syndig1l, Syne4, Taf9b, Tecpr1, Tex101, Tex19.1, Tex26, Tgfb3, Tle2, Tlr5, Tlr6, Tmcc3, Tmem140, Tmem178a, Tnn, Tnnc1, Tnrc18, Tprn, Trim35, Tst, Ttc22, Whamm, Wnt10b, Wnt6, Zfp710, Zic2, Zic5 (PMID 28801915)
- Acta1, Afp, Angpt2, Atoh8, Cyp26b1, Fam107a, Fam180a, Fcgr1a, Fgfbp1, Gja5, Gldn, Gpr18, Gpr34, Hmgcs2, Il1rl1, Mall, Myh2, Scn7a, Slco1a4, Sostdc1, Tyrp1 (PMID 26745496)
- Bmal1, Clock, Cry1, Npas2, Per1, Per2 (PMID 28511934)
- Atp5f1c, Gcdh, Sdha (PMID 22281203)
- Gabbr2, Gabra1, Slc6a1 (PMID 18771689)
- Grin1, Grin2a, Grin2b (PMID 20175136)
- Igf1r, Igf2r, Insr (PMID 19276553)
- Atp7a, Atp7b (PMID 24614235)
- Fth1, Ftl1 (PMID 15893546)
- Glul, Slc1a2 (PMID 19615351)
- Hamp, Prkn (PMID 20635692)
- Mt1a, Slc1a3 (PMID 12387356)
- Bcl2 (PMID 17623882)
- Birc5 (PMID 24464479)
- Gad1 (PMID 12106697)
- Park7 (PMID 22245093)
- Sgk1 (PMID 20737472)
- Tp73 (PMID 27107493)

The compound results in increased methylation of gene:
- Acp5, Arg1, Arhgef4, Arl4c, Atp2a3, Avil, Bdnf, C5l1, Ccn2, Clec4f, Cmpk2, Cryaa, Cspg4, Cxcl1, Cyp4f4, Cyria, Defb29, Dusp5, Dusp6, Eaf2, Epha4, Fat2, Fgf2, Fut2, Gbp5, Gcgr, Insig1, Itga8, Itgb6, Lrrc10b, Map7d2, Mef2c, Mepe, Mmp14, Mthfd2, Myoc, Olig1, Pias1, Pla2g2d, Pld2, Prkcq, Prxl2a, Rab25, Rgs4, Scd, Scd4, Serpinb6b, Sinhcaf, Slc22a1, Sostdc1, Stat3, Tnn, Ttc9b (PMID 28801915)

The compound results in increased expression of protein:
- Atf4, Casp12, Ddit3, Hsp90b1, Hspa5 (PMID 23934647)
- Atf6, Bax, Bcl2l11, Eif2ak3, Sigmar1 (PMID 25732873)
- Gfap, Itgam, Th (PMID 12106697)
- Il1b, Nos2, Tnf (PMID 18836210)
- Bid, Ctsd (PMID 28378122)
- Hdac3, Hdac4 (PMID 29155171)
- Ifng, Prkn (PMID 20798247)
- Becn1 (PMID 23604964)
- Casp3 (PMID 16787641)
- Cdkn1a (PMID 22542671)
- Drd2 (PMID 22479410)
- Faslg (PMID 21704098)
- Fos (PMID 9751194)
- Gabra1 (PMID 18771689)
- Hmox1 (PMID 21384399)
- Igf1r (PMID 21402727)
- Nedd4l (PMID 20737472)
- Nfe2l2 (PMID 21107535)
- Ptdss2 (PMID 23954760)
- Ptgs2 (PMID 17084486)
- Slc11a2 (PMID 25575534)
- Snca (PMID 23353026)
- Sod2 (PMID 22154916)
- Sqstm1 (PMID 29222055)
- Tfrc (PMID 15893546)

The compound results in decreased expression of protein:
- Dld, Prkaca, Prkca (PMID 25981801)
- Glul, Slc1a2, Slc1a3 (PMID 19615351)
- Grin1, Grin2a, Grin2b (PMID 20175136)
- Park7, Th, Uchl1 (PMID 20798247)
- Atp7a, Atp7b (PMID 24614235)
- Bcl2l1, Mcl1 (PMID 27107493)
- Cyp11a1, Star (PMID 12699903)
- Fshb, Lhb (PMID 28040552)
- Fth1, Sod2 (PMID 15922012)
- Sgk1, Slc38a3 (PMID 20737472)
- Bcl2 (PMID 25732873)
- Becn1 (PMID 23604964)
- Ctnnb1 (PMID 24464479)
- Drd1 (PMID 22479410)
- Gfap (PMID 12009774)
- Hat1 (PMID 29155171)
- Icam1 (PMID 23329836)
- Prl (PMID 18603625)
- Ret (PMID 17555550)
- Slc6a1 (PMID 18771689)
- Slc6a3 (PMID 16571372)

The compound results in increased phosphorylation of protein:
- Jun, Map2k4, Map3k11, Rps6kb1 (PMID 15342272)
- Mapk1, Mapk3, Nfkbia (PMID 15010209)
- Atf1, Creb1 (PMID 16787641)
- Chuk (PMID 22245093)
- Eif2ak3 (PMID 23948121)
- Ern1 (PMID 23934647)
- Insr (PMID 2475105)
- Mapk8 (PMID 24324973)
- Mapt (PMID 20937724)
- Mtor (PMID 23604964)

The compound results in decreased methylation of gene:
- Abcc2, Fmo5, Hrk, Klf5, Mfap2, Odf1, Pcolce2, Prss23, Serpine1, Sfxn3, Slc26a4, Tmbim7, Vstm5 (PMID 28801915)

The compound results in increased activity of protein:
- Aco1, Ireb2 (PMID 15893546)
- Ache (PMID 22033861)
- Casp3 (PMID 24464479)
- Casp9 (PMID 25416158)
- Gpx1 (PMID 27599793)
- Gsk3b (PMID 20937724)
- Mpo (PMID 28040552)
- Prkca (PMID 17084486)
- Prkcd (PMID 21310168)

The compound results in decreased phosphorylation of protein:
- Mapk1, Mapk3 (PMID 25981801)
- Mtor, Rps6kb1 (PMID 23604964)
- Akt1 (PMID 30040983)
- Gsk3b (PMID 20937724)
- Ppp1r1b (PMID 23385959)

The compound affects the localization of protein:
- Atp7a, Atp7b (PMID 24614235)
- Cdkn1a (PMID 22542671)
- Ctsd (PMID 28378122)
- Prkca (PMID 17084486)
- Rela (PMID 22245093)

The compound results in increased cleavage of protein:
- Bid, Casp8, Parp1 (PMID 21704098)
- Casp3, Casp9 (PMID 16787641)
- Casp12 (PMID 25732873)

The compound results in decreased activity of protein:
- Ache, Cat (PMID 20503066)
- Aco2 (PMID 9675333)
- Ireb2 (PMID 16568477)
- Th (PMID 21310168)

The compound results in increased expression of:
- Drd1, Drd2 (PMID 23458069)
- Snca (PMID 19276553)

The compound affects the expression of protein:
- Nrf1, Ppargc1a (PMID 30040983)
- Nfe2l2 (PMID 22154916)

The compound results in increased expression of protein modified form:
- Bid (PMID 28378122)
- Casp3 (PMID 28778520)

The compound results in increased secretion of protein:
- Gnrh1 (PMID 17110411)
- Tnf (PMID 24782323)

The compound results in increased degradation of protein:
- Nfkbia (PMID 22245093)
- Slc38a3 (PMID 20737472)

The compound results in decreased secretion of protein:
- Ccl2 (PMID 23329836)

The compound results in increased expression of protein alternative form:
- Drd2 (PMID 21484877)

The compound affects the expression of mRNA:
- Slc11a2 (PMID 20635692)

The compound results in decreased expression of:
- Slc6a3 (PMID 23458069)

The compound results in decreased expression of protein modified form:
- Tp73 (PMID 27107493)

The compound results in increased splicing of mRNA:
- Xbp1 (PMID 23948121)

Interactions in context:
- Ethanol promotes the reaction [[the compound results in increased abundance of Manganese] which results in increased activity of ACHE protein] (PMID 30844427, 33314588)
- Lycopene inhibits the reaction [the compound results in increased activity of ACHE protein] (PMID 22192907)
- [the compound results in increased abundance of Manganese] promotes the reaction [Ethanol results in increased activity of ACHE protein] (PMID 30844427)
- [the compound results in increased abundance of Manganese] which results in increased activity of ACHE protein (PMID 30844427, 33314588)
- Silymarin inhibits the reaction [the compound results in decreased activity of ACHE protein] (PMID 20503066)
- Silymarin inhibits the reaction [the compound results in increased activity of ACHE protein] (PMID 22033861)
- Silymarin inhibits the reaction [the compound results in increased expression of ACHE mRNA] (PMID 22033861)
- Iron inhibits the reaction [the compound results in decreased activity of ACO2 protein] (PMID 9675333)
- [sodium arsenite co-treated with Cadmium Chloride co-treated with lead acetate co-treated with Mercuric Chloride co-treated with chromium trioxide co-treated with nickel chloride co-treated with the compound co-treated with ferric chloride] results in decreased expression of ALB protein (PMID 17657459)
- SB 203580 inhibits the reaction [the compound results in increased phosphorylation of ATF1 protein] (PMID 16787641)
- the compound promotes the reaction [EIF2AK3 protein results in increased expression of ATF4 mRNA] (PMID 23948121)
- SNCA protein promotes the reaction [the compound results in increased expression of ATF4 mRNA] (PMID 23934647)
- Ethanol promotes the reaction [[the compound results in increased abundance of Manganese] which results in increased expression of BAX protein] (PMID 30844427, 33314588)
- [the compound results in increased abundance of Manganese] promotes the reaction [Ethanol results in increased expression of BAX protein] (PMID 30844427)
- [the compound results in increased abundance of Manganese] which results in increased expression of BAX protein (PMID 30844427, 30951808, 33314588)
- the compound results in increased expression of and affects the localization of BAX protein (PMID 21704098)
- Ethanol promotes the reaction [[the compound results in increased abundance of Manganese] which results in decreased expression of BCL2 protein] (PMID 30844427, 33314588)
- the compound results in decreased expression of and affects the localization of BCL2 protein (PMID 21704098)
- [the compound results in increased abundance of Manganese] promotes the reaction [Ethanol results in decreased expression of BCL2 protein] (PMID 30844427)
- [the compound results in increased abundance of Manganese] which results in decreased expression of BCL2 protein (PMID 30844427, 30951808, 33314588)
- CREB1 protein affects the reaction [[the compound results in increased abundance of Manganese] which results in increased expression of BDNF mRNA] (PMID 30951808)
- [the compound results in increased abundance of Manganese] which results in decreased expression of BDNF protein (PMID 30951808)
- [the compound results in increased abundance of Manganese] which results in increased expression of BDNF mRNA (PMID 30951808)
- Wortmannin inhibits the reaction [the compound results in increased expression of BECN1 protein] (PMID 23604964)
- bafilomycin A1 inhibits the reaction [the compound results in increased expression of BID protein] (PMID 28378122)
- bafilomycin A1 inhibits the reaction [the compound results in increased expression of BID protein modified form] (PMID 28378122)
- CA 074 methyl ester inhibits the reaction [the compound results in increased expression of BID protein] (PMID 28378122)
- CA 074 methyl ester inhibits the reaction [the compound results in increased expression of BID protein modified form] (PMID 28378122)
- pepstatin inhibits the reaction [the compound results in increased expression of BID protein] (PMID 28378122)
- pepstatin inhibits the reaction [the compound results in increased expression of BID protein modified form] (PMID 28378122)
- Lithium Chloride inhibits the reaction [the compound results in decreased expression of BIRC5 mRNA] (PMID 24464479)
- SNCA protein promotes the reaction [the compound results in increased expression of CASP12 protein] (PMID 23934647)
- Acetylcysteine inhibits the reaction [the compound results in increased expression of CASP3 protein modified form] (PMID 28778520)
- bafilomycin A1 inhibits the reaction [the compound results in increased cleavage of CASP3 protein] (PMID 28378122)
- CA 074 methyl ester inhibits the reaction [the compound results in increased cleavage of CASP3 protein] (PMID 28378122)
- Ethanol promotes the reaction [[the compound results in increased abundance of Manganese] which results in increased expression of CASP3 protein] (PMID 30844427, 33314588)
- GW 506033X inhibits the reaction [[the compound results in increased abundance of Manganese] which results in increased cleavage of CASP3 protein] (PMID 32574669)
- Lithium Chloride inhibits the reaction [the compound results in increased activity of CASP3 protein] (PMID 24464479)
- [the compound results in increased abundance of Manganese] promotes the reaction [Ethanol results in increased expression of CASP3 protein] (PMID 30844427)
- [the compound results in increased abundance of Manganese] which results in increased cleavage of CASP3 protein (PMID 30991096, 32574669)
- [the compound results in increased abundance of Manganese] which results in increased expression of CASP3 protein (PMID 30844427, 33314588)
- pepstatin inhibits the reaction [the compound results in increased cleavage of CASP3 protein] (PMID 28378122)
- pyrazolanthrone inhibits the reaction [[the compound results in increased abundance of Manganese] which results in increased cleavage of CASP3 protein] (PMID 32574669)
- pyrazolanthrone inhibits the reaction [the compound results in increased cleavage of CASP3 protein] (PMID 16787641)
- pyrazolanthrone inhibits the reaction [the compound results in increased expression of CASP3 protein] (PMID 16787641)
- Quercetin inhibits the reaction [the compound results in increased activity of CASP3 protein] (PMID 28040552)
- rhodioloside inhibits the reaction [[the compound results in increased abundance of Manganese] which results in increased cleavage of CASP3 protein] (PMID 30991096)
- U 0126 inhibits the reaction [the compound results in increased expression of CASP3 mRNA] (PMID 16787641)
- U 0126 inhibits the reaction [the compound results in increased expression of CASP3 protein] (PMID 16787641)
- bafilomycin A1 inhibits the reaction [the compound results in increased cleavage of CASP8 protein] (PMID 28378122)
- CA 074 methyl ester inhibits the reaction [the compound results in increased cleavage of CASP8 protein] (PMID 28378122)
- pepstatin inhibits the reaction [the compound results in increased cleavage of CASP8 protein] (PMID 28378122)
- bafilomycin A1 inhibits the reaction [the compound results in increased cleavage of CASP9 protein] (PMID 28378122)
- CA 074 methyl ester inhibits the reaction [the compound results in increased cleavage of CASP9 protein] (PMID 28378122)
- pepstatin inhibits the reaction [the compound results in increased cleavage of CASP9 protein] (PMID 28378122)
- Ethanol promotes the reaction [[the compound results in increased abundance of Manganese] which results in decreased activity of CAT protein] (PMID 30844427, 33314588)
- [the compound results in increased abundance of Manganese] promotes the reaction [Ethanol results in decreased activity of CAT protein] (PMID 30844427)
- [the compound results in increased abundance of Manganese] which results in decreased activity of CAT protein (PMID 30844427, 33314588, 38129942)
- [the compound results in increased abundance of Manganese] which results in decreased expression of CAT protein (PMID 38129942)
- Quercetin inhibits the reaction [the compound results in decreased activity of CAT protein] (PMID 28040552)
- Silymarin inhibits the reaction [the compound results in decreased activity of CAT protein] (PMID 20503066, 22033861)
- Cycloheximide inhibits the reaction [the compound results in increased expression of CDKN1A protein] (PMID 22542671)
- 15-deoxy-delta(12,14)-prostaglandin J2 inhibits the reaction [the compound results in increased phosphorylation of CHUK protein] (PMID 22245093)
- 1,2-bis(2-aminophenoxy)ethane N,N,N',N'-tetraacetic acid acetoxymethyl ester inhibits the reaction [[the compound results in increased abundance of Manganese] which results in increased phosphorylation of CREB1 protein] (PMID 30951808)
- [the compound results in increased abundance of Manganese] which results in increased phosphorylation of CREB1 protein (PMID 30951808)
- N-(2-(4-bromocinnamylamino)ethyl)-5-isoquinolinesulfonamide inhibits the reaction [[the compound results in increased abundance of Manganese] which results in increased phosphorylation of CREB1 protein] (PMID 30951808)
- SB 203580 inhibits the reaction [[the compound results in increased abundance of Manganese] which results in increased phosphorylation of CREB1 protein] (PMID 30951808)
- SB 203580 inhibits the reaction [the compound results in increased phosphorylation of CREB1 protein] (PMID 16787641)
- Lithium Chloride inhibits the reaction [the compound results in decreased expression of CTNNB1 protein] (PMID 24464479)
- the compound inhibits the reaction [CYP11A1 protein results in increased chemical synthesis of Progesterone] (PMID 12699903)
- [the compound results in increased abundance of Manganese] which results in increased expression of DDIT3 mRNA (PMID 32574669)
- SNCA protein promotes the reaction [the compound results in increased expression of DDIT3 mRNA] (PMID 23934647)
- SNCA protein promotes the reaction [the compound results in increased expression of DDIT3 protein] (PMID 23934647)
- [the compound co-treated with Iron deficiency] results in decreased expression of DRD1 protein (PMID 22479410)
- [the compound co-treated with Iron deficiency] results in increased expression of DRD2 protein (PMID 22479410)
- the compound inhibits the reaction [DRD2 protein binds to Spiperone] (PMID 21484877)
- the compound results in increased expression of and results in increased phosphorylation of EIF2A protein (PMID 23934647)
- SNCA protein promotes the reaction [the compound results in increased expression of and results in increased phosphorylation of EIF2A protein] (PMID 23934647)
- GW 506033X inhibits the reaction [[the compound results in increased abundance of Manganese] which results in increased cleavage of EIF2AK2 protein] (PMID 32574669)
- [the compound results in increased abundance of Manganese] which results in increased cleavage of EIF2AK2 protein (PMID 32574669)
- pyrazolanthrone inhibits the reaction [[the compound results in increased abundance of Manganese] which results in increased cleavage of EIF2AK2 protein] (PMID 32574669)
- the compound promotes the reaction [EIF2AK3 protein results in increased phosphorylation of EIF2S1 protein] (PMID 23948121)
- [the compound results in increased abundance of Manganese] which results in increased phosphorylation of EIF2AK3 protein (PMID 32574669)
- the compound results in increased expression of and results in increased phosphorylation of EIF2AK3 protein (PMID 23934647)
- SNCA protein promotes the reaction [the compound results in increased expression of and results in increased phosphorylation of EIF2AK3 protein] (PMID 23934647)
- [the compound results in increased abundance of Manganese] which results in increased phosphorylation of EIF2S1 protein (PMID 32574669)
- SNCA protein promotes the reaction [the compound results in increased phosphorylation of ERN1 protein] (PMID 23934647)
- bafilomycin A1 inhibits the reaction [the compound results in increased expression of FASLG protein] (PMID 28378122)
- CA 074 methyl ester inhibits the reaction [the compound results in increased expression of FASLG protein] (PMID 28378122)
- pepstatin inhibits the reaction [the compound results in increased expression of FASLG protein] (PMID 28378122)

Compound: manganese chloride (MeSH C025340)
